NSC 74859
Mus musculus, Comparative Toxicogenomics Database, MeSH C520337

Interactions in context:
- NSC 74859 inhibits the reaction [[IL17A protein co-treated with Freund's Adjuvant] results in increased expression of CCN1 mRNA] (PMID 32044269)
- NSC 74859 inhibits the reaction [[IL17A protein co-treated with Freund's Adjuvant] results in increased expression of CCN1 protein] (PMID 32044269)
- NSC 74859 inhibits the reaction [[IL17A protein co-treated with Freund's Adjuvant] results in increased expression of CSF2 mRNA] (PMID 32044269)
- NSC 74859 inhibits the reaction [[IL17A protein co-treated with Freund's Adjuvant] results in increased expression of CSF2 protein] (PMID 32044269)
- NSC 74859 inhibits the reaction [[IL17A protein co-treated with Freund's Adjuvant] results in increased expression of and results in increased phosphorylation of STAT3 protein] (PMID 32044269)
- NSC 74859 inhibits the reaction [[IL17A protein co-treated with Freund's Adjuvant] results in increased expression of IL17RA mRNA] (PMID 32044269)
- NSC 74859 inhibits the reaction [[IL17A protein co-treated with Freund's Adjuvant] results in increased expression of IL17RA protein] (PMID 32044269)
- NSC 74859 inhibits the reaction [[IL17A protein co-treated with Freund's Adjuvant] results in increased expression of IL23A mRNA] (PMID 32044269)
- NSC 74859 inhibits the reaction [[IL17A protein co-treated with Freund's Adjuvant] results in increased expression of TLR3 protein] (PMID 32044269)
- NSC 74859 inhibits the reaction [IL17A protein promotes the reaction [Freund's Adjuvant results in increased expression of TLR3 protein]] (PMID 32044269)

Effects on cell and tissue processes:
- NSC 74859 inhibits the reaction [[IL17A protein co-treated with Freund's Adjuvant] results in increased wound healing, spreading of cells], in Synoviocytes, Cells, Cultured (PMID 32044269)
